Reaction: L-lysine (MNXM1364268) + O2 (MNXM735438) = CO2 (MNXM13) + 5-aminopentanamide (MNXM2090) + H2O (WATER)
Mass and charge balanced.
Compounds:
- L-lysine (MNXM1364268; chebi:32551), C6H15N2O2, charge 1, SMILES [NH3+]CCCC[C@H]([NH3+])C(=O)[O-]
- O2 (MNXM735438; chebi:15379), O2, charge 0, SMILES O=O
- CO2 (MNXM13; chebi:16526), CO2, charge 0, SMILES O=C=O
- 5-aminopentanamide (MNXM2090; chebi:58382), C5H13N2O, charge 1, SMILES NC(=O)CCCC[NH3+]
- H2O (WATER; mnx:WATER), H2O, charge 0, SMILES [H]O[H]

The same reaction in each source database:
- BiGG: CO2 CO2 + H+ + H2O H2O + 5-Aminopentanamide = L-Lysine + O2 O2
- KEGG: L-Lysine + Oxygen <=> 5-Aminopentanamide + CO2 + H2O
- MetaCyc: L-lysine + dioxygen => 5-aminopentanamide + CO2 + H2O
- Rhea: L-lysine + O2 = 5-aminopentanamide + CO2 + H2O
- ModelSEED: O2 + L-Lysine = H2O + CO2 + 5-Aminopentanamide
- VMH: O2 + L-lysine => Water + Carbon dioxide + 5-Aminopentanamide

Names: Lysine oxygenase; L-lysine:oxygen 2-oxidoreductase (decarboxylating); L-Lysine:oxygen 2-oxidoreductase (decarboxylating); L-lysine-2-monooxygenase; R00449; lysine 2-monooxygenase; lysine monooxygenase; lysine oxygenase
EC numbers: 1.13.12.2 (lysine 2-monooxygenase)
Source identifiers: BiGG LYSMO, KEGG R00449, MetaCyc LYSINE-2-MONOOXYGENASE-RXN, Rhea 14601, ModelSEED rxn00312, VMH LYS2OX
MetaNetX MNXR101258
